EC 2.5.1.32: 15-cis-phytoene synthase (BRENDA) (part 3 of 3)
Reaction: 2 geranylgeranyl diphosphate = 15-cis-phytoene + 2 diphosphate

Pollack, A.J.; Gong, X.; Pollack, J.R. A common phytoene synthase mutation underlies white petal varieties of the California poppy (2019), Sci. Rep., 9, 11615 .
Organisms: Eschscholzia californica
Protein: A0A5B9BPX5
Function: metabolism (key enzyme in carotenoid biosynthesis)
Names used: phytoene synthase; PSY1a; PSY1b; PSY1C